# The Transmembrane Epithelial Antigen Protein-3 Ferric Reductase (STEAP) Family (TC 5.B.6)

Transporter Classification Database family. Class 5: Transmembrane Electron Carriers; subclass 5.B: Transmembrane 1-electron transfer carriers.

The daily production of 200 billion erythrocytes requires 20 mg of iron, accounting for nearly 80% of the iron demand in humans. Thus, erythroid precursor cells possess an efficient mechanism for iron uptake in which iron loaded transferrin (Tf) binds to the transferrin receptor (TfR) at the cell surface. The Tf:TfR complex then enters the endosome via receptor-mediated endocytosis. Upon endosomal acidification, iron is released from Tf, reduced to Fe2+ by Steap3 (also called TSAP6), and transported across the endosomal membrane by divalent metal iron transporter 1. Steap3, the major ferrireductase in erythrocyte endosomes, is a member of a unique family of reductases. Steap3 is comprised of an N-terminal cytosolic oxidoreductase domain and a C-terminal heme-containing transmembrane domain (YedZ). Cytosolic NADPH and a flavin are predicted cofactors, but the NADPH/flavin binding domain differs from those in other eukaryotic reductases. Instead, Steap3 shows limited homology to FNO, an archaeal oxidoreductase. Sendamarai et al. (2008) have determined the crystal structure of the human Steap3 oxidoreductase domain in the absence and presence of NADPH. The structure reveals an FNO-like domain with an unexpected dimer interface and substrate binding sites that are positioned to direct electron transfer from the cytosol to a heme moiety predicted to be fixed within the transmembrane domain. Six-transmembrane epithelial antigen of the prostate 3 (Steap3) is the major ferric reductase in developing erythrocytes. Steap family proteins are defined by a shared transmembrane domain that in Steap3 has been shown to function as a transmembrane electron shuttle, moving cytoplasmic electrons derived from NADPH across the lipid bilayer to the extracellular face where they are used to reduce Fe3+ to Fe2+ and potentially Cu2+ to Cu1+ (Kleven et al. 2015). The cytoplasmic N-terminal oxidoreductase domains of Steap3 and Steap4 are relatively well characterized. High affinity FAD, iron and b-type heme binding sites are in the Steap3 transmembrane domain and Steap3 is functional as a homodimer. It utilizes an intrasubunit electron transfer pathway through the single heme moiety rather than an intersubunit electron pathway through a potential domain-swapped dimer. The sequence motifs in the transmembrane domain that are associated with the FAD and metal binding sites are not only present in Steap2 and Steap4 but also in Steap1 which lacks the N-terminal oxidoreductase domain, suggesting that Steap1 harbors latent oxidoreductase activity (Kleven et al. 2015). STEAP is not present in Dictyostelium discoideum, but three genes encode ferric chelate reductases belonging to the Cytochrome b561 family and containing an N-terminal DOMON domain (DOpamine beta-MONooxygenase N-terminal domain). We have cloned the three genes, naming them fr1A, fr1B and fr1C. fr1A and fr1B are mainly expressed in the vegetative stage while fr1C is highly expressed in the post aggregative stage. All three reductases are localized in the endoplasmic reticulum, but Fr1A is also found in endolysosomal vesicles, in the Golgi and, to a much lower degree, in the plasma membrane. Fr1C is homogeneously distributed in the plasma membrane and in macropinosomal andphagosomal membranes (Peracino et al. 2022).